PFKFB4 (Homo sapiens): relations recorded in KEGG
The pairs below are inferred automatically from reactions and complexes. Any citations are for those, not for the pair itself.

PFKFB4 catalyses a step that precedes the step catalysed by TALDO1; TKTL2.